# MAPK8IP1 (mitogen-activated protein kinase 8 interacting protein 1)

Organism: Homo sapiens
Source: CollecTRI2
Regulator class: candidate transcription cofactor
Content: signed links from curated resources and from text mining of abstracts (ExTRI2); counts in brackets are statements of an increase or a decrease

Activated targets (33):
- AKT1 (AKT serine/threonine kinase 1): ExTRI2 (6 up, 1 down); PMID 12783873, 18566239, 24198394
- APP (amyloid beta precursor protein): ExTRI2; PMID 12563035, 23825109, 16951405
- ATF2 (activating transcription factor 2): ExTRI2; PMID 10066798
- CACNA1A (calcium voltage-gated channel subunit alpha1 A): ExTRI2; PMID 36837926
- CASP1 (caspase 1): ExTRI2; PMID 36902422
- EGR1 (early growth response 1): ExTRI2; PMID 10050043
- EOMES (eomesodermin): ExTRI2; PMID 23963642
- GCK (glucokinase): ExTRI2; PMID 36837926
- GSDMD (gasdermin D): ExTRI2; PMID 36902422
- IL18 (interleukin 18): ExTRI2; PMID 36902422
- IL1B (interleukin 1 beta): ExTRI2; PMID 36902422
- IL6 (interleukin 6): ExTRI2; PMID 36902422
- INS (insulin): ExTRI2 (2 up, 0 down); PMID 36837926, 16456539
- INSR (insulin receptor): ExTRI2; PMID 36837926
- JUN (Jun proto-oncogene, AP-1 transcription factor subunit): ExTRI2 (2 up, 1 down); PMID 12944913, 15138488, 23963642, 12524447
- KIF5A (kinesin family member 5A): ExTRI2; PMID 28886967
- KIF5B (kinesin family member 5B): ExTRI2 (2 up, 0 down); PMID 23897889
- MAFA (MAF bZIP transcription factor A): ExTRI2; PMID 36837926
- MAP3K11 (mitogen-activated protein kinase kinase kinase 11): ExTRI2; PMID 17348686
- MAPK8 (mitogen-activated protein kinase 8): ExTRI2 (27 up, 12 down); PMID 14515362, 16456539, 11562351, 28930674, 15141161, 21076496, 10556976, 18263705 and 22 more
- NLRC4 (NLR family CARD domain containing 4): ExTRI2; PMID 36902422
- NLRP1 (NLR family pyrin domain containing 1): ExTRI2; PMID 36902422
- NLRP3 (NLR family pyrin domain containing 3): ExTRI2; PMID 36902422
- NTRK2 (neurotrophic receptor tyrosine kinase 2): ExTRI2; PMID 26981098
- PDX1 (pancreatic and duodenal homeobox 1): ExTRI2; PMID 36837926
- PLAU (plasminogen activator, urokinase): ExTRI2 (2 up, 0 down); PMID 10942386, 9671463
- PYCARD (PYD and CARD domain containing): ExTRI2; PMID 36902422
- RELB (RELB proto-oncogene, NF-kB subunit): ExTRI2; PMID 15596805
- SLC2A2 (solute carrier family 2 member 2): ExTRI2 (5 up, 0 down); PMID 9442013, 10712642, 36837926, 10700186, 10490823
- SYT5 (synaptotagmin 5): ExTRI2; PMID 36837926
- TBX21 (T-box transcription factor 21): ExTRI2; PMID 23963642
- TSHB (thyroid stimulating hormone subunit beta): ExTRI2 (2 up, 0 down); PMID 15345675
- VAMP2 (vesicle associated membrane protein 2): ExTRI2; PMID 36837926

Repressed targets (4):
- GJB2 (gap junction protein beta 2): ExTRI2; PMID 12064607
- NOTCH1 (notch receptor 1): ExTRI2; PMID 20508646
- NPPA (natriuretic peptide A): ExTRI2; PMID 11513749
- PTGS2 (prostaglandin-endoperoxide synthase 2): ExTRI2; PMID 28912645

Targets with no sign in the literature, given a positive sign by the database's default rules (3):
- IL1A (interleukin 1 alpha): ExTRI2; PMID 18286207
- KLC1 (kinesin light chain 1): ExTRI2; PMID 30026235
- MAP2K4 (mitogen-activated protein kinase kinase 4): ExTRI2; PMID 15911620
